Regulog: NrtR - Shewanellaceae
Species: Shewanellaceae
Database: RegPrecise 3
Biological process: NAD biosynthesis
Effector: Adenosine diphosphate ribose
Regulator family: NrtR
Regulator type: Transcription factor
Regulation mode: repressor
Genomes: Shewanella oneidensis MR-1 (2 genes); Shewanella putrefaciens CN-32 (2 genes); Shewanella sp W3-18-1 (2 genes)
Most common sites: ATAATGTCTTTAAGACACTAT, ATAGTGTCTAAAGGACACTAT, ATAGTGTCTAAAAGACACTAT

Regulated gene orthologs, most conserved first:
- prs (Ribose-phosphate pyrophosphokinase (EC 2.7.6.1)): 3 of 3 genomes (SO_1980, Sputcn32_2327, Sputw3181_1681)
- nadV (Nicotinamide phosphoribosyltransferase (EC 2.4.2.12)): 3 of 3 genomes (SO_1981, Sputcn32_2326, Sputw3181_1682)
